One subsystem of iAF987, a genome-scale metabolic model of Geobacter metallireducens GS-15: 107 reactions and 26 genes.

1. Acyl-(acyl carrier protein):phosphate acyltransferase (C12:0)
   Dodecanoyl-ACP (n-C12:0ACP) + H+ + Phosphate => Acyl carrier protein + Dodecanoly-phosphate (n-C12:0)  (cytosol)
   Genes: plsX [Gmet_1598]

2. Acyl-phosphate:glycerol-3-phosphate acyltransferase (C12:0)
   Dodecanoly-phosphate (n-C12:0) + Glycerol 3-phosphate => 1-dodecanoyl-sn-glycerol 3-phosphate + H+ + Phosphate  (cytosol)
   Genes: plsY [Gmet_3020]

3. 1-tetradecanoyl-sn-glycerol 3-phosphate O-acyltransferase (n-C12:0), EC 2.3.1.51
   1-dodecanoyl-sn-glycerol 3-phosphate + Dodecanoyl-ACP (n-C12:0ACP) => Acyl carrier protein + 1,2-didodecanoyl-sn-glycerol 3-phosphate  (cytosol)
   Genes: Gmet_0363 or Gmet_0934

4. CDP-diacylglycerol synthetase (n-C12:0), EC 2.7.7.41
   CTP + H+ + 1,2-didodecanoyl-sn-glycerol 3-phosphate => CDP-1,2-didodecanoylglycerol + Diphosphate  (cytosol)
   Genes: cdsA [Gmet_1255]

5. Phosphatidylglycerol synthase (n-C12:0), EC 2.7.8.5
   CDP-1,2-didodecanoylglycerol + Glycerol 3-phosphate => CMP + H+ + Phosphatidylglycerophosphate (didodecanoyl, n-C12:0)  (cytosol)
   Genes: pgsA-1 [Gmet_1952] or pgsA-2 [Gmet_0822]

6. Phosphatidylglycerol phosphate phosphatase (n-C14:0), EC 3.1.3.27
   H2O + Phosphatidylglycerophosphate (didodecanoyl, n-C12:0) => Phosphatidylglycerol (didodecanoyl, n-C12:0) + Phosphate  (cytosol)
   Genes: pgpA [Gmet_0195]

7. Phosphatidylserine syntase (n-C12:0), EC 2.7.8.8
   CDP-1,2-didodecanoylglycerol + L-Serine => CMP + H+ + Phosphatidylserine (didodecanoyl, n-C12:0)  (cytosol)
   Genes: pssA [Gmet_1264]

8. Phosphatidylserine decarboxylase (n-C12:0), EC 4.1.1.65
   H+ + Phosphatidylserine (didodecanoyl, n-C12:0) => CO2 + Phosphatidylethanolamine (didodecanoyl, n-C12:0)  (cytosol)
   Genes: Gmet_1483 or Gmet_1263

9. Acylphosphatase (C12:0)
   Dodecanoly-phosphate (n-C12:0) + H2O => Dodecanoate (n-C12:0) + 2 H+ + Phosphate  (cytosol)
   Genes: Gmet_2729

10. 2-acyl-glycerophospho-ethanolamine acyltransferase (n-C12:0)
   2-Acyl-sn-glycero-3-phosphoethanolamine (n-C12:0) + ATP + Dodecanoate (n-C12:0) => AMP + Phosphatidylethanolamine (didodecanoyl, n-C12:0) + Diphosphate  (cytosol)
   Genes: Gmet_0086 or Gmet_1613

11. 2-acyl-glycerophospho-glycerol acyltransferase (n-C12:0)
   2-Acyl-sn-glycero-3-phosphoglycerol (n-C12:0) + ATP + Dodecanoate (n-C12:0) => AMP + Phosphatidylglycerol (didodecanoyl, n-C12:0) + Diphosphate  (cytosol)
   Genes: Gmet_0086 or Gmet_1613

12. Acyl-(acyl carrier protein):phosphate acyltransferase (C14:0)
   H+ + Myristoyl-ACP (n-C14:0ACP) + Phosphate => Acyl carrier protein + Tetradecanoyl-phosphate (n-C14:0)  (cytosol)
   Genes: plsX [Gmet_1598]

13. Acyl-phosphate:glycerol-3-phosphate acyltransferase (C14:0)
   Glycerol 3-phosphate + Tetradecanoyl-phosphate (n-C14:0) => 1-tetradecanoyl-sn-glycerol 3-phosphate + H+ + Phosphate  (cytosol)
   Genes: plsY [Gmet_3020]

14. 1-tetradecanoyl-sn-glycerol 3-phosphate O-acyltransferase (n-C14:0), EC 2.3.1.51
   1-tetradecanoyl-sn-glycerol 3-phosphate + Myristoyl-ACP (n-C14:0ACP) => Acyl carrier protein + 1,2-ditetradecanoyl-sn-glycerol 3-phosphate  (cytosol)
   Genes: Gmet_0363 or Gmet_0934

15. CDP-diacylglycerol synthetase (n-C14:0), EC 2.7.7.41
   CTP + H+ + 1,2-ditetradecanoyl-sn-glycerol 3-phosphate => CDP-1,2-ditetradecanoylglycerol + Diphosphate  (cytosol)
   Genes: cdsA [Gmet_1255]

16. Phosphatidylglycerol synthase (n-C14:0)
   CDP-1,2-ditetradecanoylglycerol + Glycerol 3-phosphate => CMP + H+ + Phosphatidylglycerophosphate (ditetradecanoyl, n-C14:0)  (cytosol)
   Genes: pgsA-1 [Gmet_1952] or pgsA-2 [Gmet_0822]

17. Phosphatidylglycerol phosphate phosphatase (n-C14:0)
   H2O + Phosphatidylglycerophosphate (ditetradecanoyl, n-C14:0) => Phosphatidylglycerol (ditetradecanoyl, n-C14:0) + Phosphate  (cytosol)
   Genes: pgpA [Gmet_0195]

18. Phosphatidylserine syntase (n-C14:0)
   CDP-1,2-ditetradecanoylglycerol + L-Serine => CMP + H+ + Phosphatidylserine (ditetradecanoyl, n-C14:0)  (cytosol)
   Genes: pssA [Gmet_1264]

19. Phosphatidylserine decarboxylase (n-C14:0)
   H+ + Phosphatidylserine (ditetradecanoyl, n-C14:0) => CO2 + Phosphatidylethanolamine (ditetradecanoyl, n-C14:0)  (cytosol)
   Genes: Gmet_1483 or Gmet_1263

20. Acylphosphatase (C14:0)
   H2O + Tetradecanoyl-phosphate (n-C14:0) => 2 H+ + Phosphate + Tetradecanoate (n-C14:0)  (cytosol)
   Genes: Gmet_2729

21. 2-acyl-glycerophospho-ethanolamine acyltransferase (n-C14:0)
   2-Acyl-sn-glycero-3-phosphoethanolamine (n-C14:0) + ATP + Tetradecanoate (n-C14:0) => AMP + Phosphatidylethanolamine (ditetradecanoyl, n-C14:0) + Diphosphate  (cytosol)
   Genes: Gmet_0086 or Gmet_1613

22. 2-acyl-glycerophospho-glycerol acyltransferase (n-C14:0)
   2-Acyl-sn-glycero-3-phosphoglycerol (n-C14:0) + ATP + Tetradecanoate (n-C14:0) => AMP + Phosphatidylglycerol (ditetradecanoyl, n-C14:0) + Diphosphate  (cytosol)
   Genes: Gmet_0086 or Gmet_1613

23. Acyl-(acyl carrier protein):phosphate acyltransferase (C14:1)
   H+ + Phosphate + Cis-tetradec-7-enoyl-[acyl-carrier protein] (n-C14:1) => Acyl carrier protein + Tetradecanoyl-phosphate (n-C14:1)  (cytosol)
   Genes: plsX [Gmet_1598]

24. Acyl-phosphate:glycerol-3-phosphate acyltransferase (C14:1)
   Glycerol 3-phosphate + Tetradecanoyl-phosphate (n-C14:1) => 1-tetradec-7-enoyl-sn-glycerol 3-phosphate + H+ + Phosphate  (cytosol)
   Genes: plsY [Gmet_3020]

25. 1-tetradec-7-enoyl-sn-glycerol 3-phosphate O-acyltransferase (n-C14:1), EC 2.3.1.51
   1-tetradec-7-enoyl-sn-glycerol 3-phosphate + Cis-tetradec-7-enoyl-[acyl-carrier protein] (n-C14:1) => Acyl carrier protein + 1,2-ditetradec-7-enoyl-sn-glycerol 3-phosphate  (cytosol)
   Genes: Gmet_0363 or Gmet_0934

26. CDP-diacylglycerol synthetase (n-C14:1), EC 2.7.7.41
   CTP + H+ + 1,2-ditetradec-7-enoyl-sn-glycerol 3-phosphate => CDP-1,2-ditetradec-7-enoylglycerol + Diphosphate  (cytosol)
   Genes: cdsA [Gmet_1255]

27. Phosphatidylglycerol synthase (n-C14:1)
   CDP-1,2-ditetradec-7-enoylglycerol + Glycerol 3-phosphate => CMP + H+ + Phosphatidylglycerophosphate (ditetradec-7-enoyl, n-C14:1)  (cytosol)
   Genes: pgsA-1 [Gmet_1952] or pgsA-2 [Gmet_0822]

28. Phosphatidylglycerol phosphate phosphatase (n-C14:1)
   H2O + Phosphatidylglycerophosphate (ditetradec-7-enoyl, n-C14:1) => Phosphatidylglycerol (ditetradec-7-enoyl, n-C14:1) + Phosphate  (cytosol)
   Genes: pgpA [Gmet_0195]

29. Phosphatidylserine syntase (n-C14:1)
   CDP-1,2-ditetradec-7-enoylglycerol + L-Serine => CMP + H+ + Phosphatidylserine (ditetradec-7-enoyl, n-C14:1)  (cytosol)
   Genes: pssA [Gmet_1264]

30. Phosphatidylserine decarboxylase (n-C14:1)
   H+ + Phosphatidylserine (ditetradec-7-enoyl, n-C14:1) => CO2 + Phosphatidylethanolamine (ditetradec-7-enoyl, n-C14:1)  (cytosol)
   Genes: Gmet_1483 or Gmet_1263

31. Acylphosphatase (C14:1)
   H2O + Tetradecanoyl-phosphate (n-C14:1) => 2 H+ + Phosphate + Tetradecenoate (n-C14:1)  (cytosol)
   Genes: Gmet_2729

32. 2-acyl-glycerophospho-ethanolamine acyltransferase (n-C14:1)
   2-Acyl-sn-glycero-3-phosphoethanolamine (n-C14:1) + ATP + Tetradecenoate (n-C14:1) => AMP + Phosphatidylethanolamine (ditetradec-7-enoyl, n-C14:1) + Diphosphate  (cytosol)
   Genes: Gmet_0086 or Gmet_1613

33. 2-acyl-glycerophospho-glycerol acyltransferase (n-C14:1)
   2-Acyl-sn-glycero-3-phosphoglycerol (n-C14:1) + ATP + Tetradecenoate (n-C14:1) => AMP + Phosphatidylglycerol (ditetradec-7-enoyl, n-C14:1) + Diphosphate  (cytosol)
   Genes: Gmet_0086 or Gmet_1613

34. Acyl-(acyl carrier protein):phosphate acyltransferase (C16:0)
   H+ + Palmitoyl-ACP (n-C16:0ACP) + Phosphate => Acyl carrier protein + Hexadecanoyl-phosphate (n-C16:0)  (cytosol)
   Genes: plsX [Gmet_1598]

35. Acyl-phosphate:glycerol-3-phosphate acyltransferase (C16:0)
   Glycerol 3-phosphate + Hexadecanoyl-phosphate (n-C16:0) => 1-hexadecanoyl-sn-glycerol 3-phosphate + H+ + Phosphate  (cytosol)
   Genes: plsY [Gmet_3020]

36. 1-hexadecanoyl-sn-glycerol 3-phosphate O-acyltransferase (n-C16:0), EC 2.3.1.51
   1-hexadecanoyl-sn-glycerol 3-phosphate + Palmitoyl-ACP (n-C16:0ACP) => Acyl carrier protein + 1,2-dihexadecanoyl-sn-glycerol 3-phosphate  (cytosol)
   Genes: Gmet_0934 or Gmet_0363

37. CDP-diacylglycerol synthetase (n-C16:0), EC 2.7.7.41
   CTP + H+ + 1,2-dihexadecanoyl-sn-glycerol 3-phosphate => CDP-1,2-dihexadecanoylglycerol + Diphosphate  (cytosol)
   Genes: cdsA [Gmet_1255]

38. Phosphatidylglycerol synthase (n-C16:0), EC 2.7.8.5
   CDP-1,2-dihexadecanoylglycerol + Glycerol 3-phosphate => CMP + H+ + Phosphatidylglycerophosphate (dihexadecanoyl, n-C16:0)  (cytosol)
   Genes: pgsA-1 [Gmet_1952] or pgsA-2 [Gmet_0822]

39. Phosphatidylglycerol phosphate phosphatase (n-C16:0), EC 3.1.3.27
   H2O + Phosphatidylglycerophosphate (dihexadecanoyl, n-C16:0) => Phosphatidylglycerol (dihexadecanoyl, n-C16:0) + Phosphate  (cytosol)
   Genes: pgpA [Gmet_0195]

40. Phosphatidylserine syntase (n-C16:0), EC 2.7.8.8
   CDP-1,2-dihexadecanoylglycerol + L-Serine => CMP + H+ + Phosphatidylserine (dihexadecanoyl, n-C16:0)  (cytosol)
   Genes: pssA [Gmet_1264]

41. Phosphatidylserine decarboxylase (n-C16:0), EC 4.1.1.65
   H+ + Phosphatidylserine (dihexadecanoyl, n-C16:0) => CO2 + Phosphatidylethanolamine (dihexadecanoyl, n-C16:0)  (cytosol)
   Genes: Gmet_1483 or Gmet_1263

42. Acylphosphatase (C16:0)
   H2O + Hexadecanoyl-phosphate (n-C16:0) => 2 H+ + Hexadecanoate (n-C16:0) + Phosphate  (cytosol)
   Genes: Gmet_2729

43. 2-acyl-glycerophospho-ethanolamine acyltransferase (n-C16:0), EC 2.3.1.40
   2-Acyl-sn-glycero-3-phosphoethanolamine (n-C16:0) + ATP + Hexadecanoate (n-C16:0) => AMP + Phosphatidylethanolamine (dihexadecanoyl, n-C16:0) + Diphosphate  (cytosol)
   Genes: Gmet_0086 or Gmet_1613

44. 2-acyl-glycerophospho-glycerol acyltransferase (n-C16:0)
   2-Acyl-sn-glycero-3-phosphoglycerol (n-C16:0) + ATP + Hexadecanoate (n-C16:0) => AMP + Phosphatidylglycerol (dihexadecanoyl, n-C16:0) + Diphosphate  (cytosol)
   Genes: Gmet_0086 or Gmet_1613

45. Acyl-(acyl carrier protein):phosphate acyltransferase (C16:1)
   H+ + Cis-hexadec-9-enoyl-[acyl-carrier protein] (n-C16:1) + Phosphate => Acyl carrier protein + Hexadecanoyl-phosphate (n-C16:1)  (cytosol)
   Genes: plsX [Gmet_1598]

46. Acyl-phosphate:glycerol-3-phosphate acyltransferase (C16:1)
   Glycerol 3-phosphate + Hexadecanoyl-phosphate (n-C16:1) => 1-hexadec-9-enoyl-sn-glycerol 3-phosphate + H+ + Phosphate  (cytosol)
   Genes: plsY [Gmet_3020]

47. 1-hexadec-7-enoyl-sn-glycerol 3-phosphate O-acyltransferase (n-C16:1), EC 2.3.1.51
   1-hexadec-9-enoyl-sn-glycerol 3-phosphate + Cis-hexadec-9-enoyl-[acyl-carrier protein] (n-C16:1) => Acyl carrier protein + 1,2-dihexadec-9-enoyl-sn-glycerol 3-phosphate  (cytosol)
   Genes: Gmet_0934 or Gmet_0363

48. CDP-diacylglycerol synthetase (n-C16:1), EC 2.7.7.41
   CTP + H+ + 1,2-dihexadec-9-enoyl-sn-glycerol 3-phosphate => CDP-1,2-dihexadec-9-enoylglycerol + Diphosphate  (cytosol)
   Genes: cdsA [Gmet_1255]

49. Phosphatidylglycerol synthase (n-C16:1), EC 2.7.8.5
   CDP-1,2-dihexadec-9-enoylglycerol + Glycerol 3-phosphate => CMP + H+ + Phosphatidylglycerophosphate (dihexadec-9-enoyl, n-C16:1)  (cytosol)
   Genes: pgsA-1 [Gmet_1952] or pgsA-2 [Gmet_0822]

50. Phosphatidylglycerol phosphate phosphatase (n-C16:1), EC 3.1.3.27
   H2O + Phosphatidylglycerophosphate (dihexadec-9-enoyl, n-C16:1) => Phosphatidylglycerol (dihexadec-9-enoyl, n-C16:1) + Phosphate  (cytosol)
   Genes: pgpA [Gmet_0195]

51. Cyclopropane fatty acid synthase (Phosphatidylglycerol, n-C16:0), EC 2.1.1.79
   2 S-Adenosyl-L-methionine + Phosphatidylglycerol (dihexadec-9-enoyl, n-C16:1) => 2 S-Adenosyl-L-homocysteine + Cyclopropane phosphatidylglycerol (dihexadec-9,10-cyclo-anoyl, n-C16:0 cyclo) + 2 H+  (cytosol)
   Genes: Gmet_2187

52. Phosphatidylserine syntase (n-C16:1), EC 2.7.8.8
   CDP-1,2-dihexadec-9-enoylglycerol + L-Serine => CMP + H+ + Phosphatidylserine (dihexadec-9-enoyl, n-C16:1)  (cytosol)
   Genes: pssA [Gmet_1264]

53. Phosphatidylserine decarboxylase (n-C16:1), EC 4.1.1.65
   H+ + Phosphatidylserine (dihexadec-9-enoyl, n-C16:1) => CO2 + Phosphatidylethanolamine (dihexadec-9enoyl, n-C16:1)  (cytosol)
   Genes: Gmet_1483 or Gmet_1263

54. Cyclopropane fatty acid synthase (Phosphatidylethanolamine, n-C16:0), EC 2.1.1.79
   2 S-Adenosyl-L-methionine + Phosphatidylethanolamine (dihexadec-9enoyl, n-C16:1) => 2 S-Adenosyl-L-homocysteine + Cyclopropane phosphatidylethanolamine (dihexadec-9,10-cyclo-anoyl, n-C16:0 cyclo) + 2 H+  (cytosol)
   Genes: Gmet_2187

55. Acylphosphatase (C16:1)
   H2O + Hexadecanoyl-phosphate (n-C16:1) => 2 H+ + Hexadecenoate (n-C16:1) + Phosphate  (cytosol)
   Genes: Gmet_2729

56. 2-acyl-glycerophospho-ethanolamine acyltransferase (n-C16:1)
   2-Acyl-sn-glycero-3-phosphoethanolamine (n-C16:1) + ATP + Hexadecenoate (n-C16:1) => AMP + Phosphatidylethanolamine (dihexadec-9enoyl, n-C16:1) + Diphosphate  (cytosol)
   Genes: Gmet_0086 or Gmet_1613

57. 2-acyl-glycerophospho-glycerol acyltransferase (n-C16:1)
   2-Acyl-sn-glycero-3-phosphoglycerol (n-C16:1) + ATP + Hexadecenoate (n-C16:1) => AMP + Phosphatidylglycerol (dihexadec-9-enoyl, n-C16:1) + Diphosphate  (cytosol)
   Genes: Gmet_0086 or Gmet_1613

58. Acyl-(acyl carrier protein):phosphate acyltransferase (C18:0)
   H+ + Octadecanoyl-ACP (n-C18:0ACP) + Phosphate => Acyl carrier protein + Octadecanoyl-phosphate (n-C18:0)  (cytosol)
   Genes: plsX [Gmet_1598]

59. Acyl-phosphate:glycerol-3-phosphate acyltransferase (C18:0)
   Glycerol 3-phosphate + Octadecanoyl-phosphate (n-C18:0) => 1-octadecanoyl-sn-glycerol 3-phosphate + H+ + Phosphate  (cytosol)
   Genes: plsY [Gmet_3020]

60. 1-octadecanoyl-sn-glycerol 3-phosphate O-acyltransferase (n-C18:0), EC 2.3.1.51
   1-octadecanoyl-sn-glycerol 3-phosphate + Octadecanoyl-ACP (n-C18:0ACP) => Acyl carrier protein + 1,2-dioctadecanoyl-sn-glycerol 3-phosphate  (cytosol)
   Genes: Gmet_0934 or Gmet_0363

61. CDP-diacylglycerol synthetase (n-C18:0), EC 2.7.7.41
   CTP + H+ + 1,2-dioctadecanoyl-sn-glycerol 3-phosphate => CDP-1,2-dioctadecanoylglycerol + Diphosphate  (cytosol)
   Genes: cdsA [Gmet_1255]

62. Phosphatidylglycerol synthase (n-C18:0), EC 2.7.8.5
   CDP-1,2-dioctadecanoylglycerol + Glycerol 3-phosphate => CMP + H+ + Phosphatidylglycerophosphate (dioctadecanoyl, n-C18:0)  (cytosol)
   Genes: pgsA-1 [Gmet_1952] or pgsA-2 [Gmet_0822]

63. Phosphatidylglycerol phosphate phosphatase (n-C18:0), EC 3.1.3.27
   H2O + Phosphatidylglycerophosphate (dioctadecanoyl, n-C18:0) => Phosphatidylglycerol (dioctadecanoyl, n-C18:0) + Phosphate  (cytosol)
   Genes: pgpA [Gmet_0195]

64. Phosphatidylserine syntase (n-C18:0), EC 2.7.8.8
   CDP-1,2-dioctadecanoylglycerol + L-Serine => CMP + H+ + Phosphatidylserine (dioctadecanoyl, n-C18:0)  (cytosol)
   Genes: pssA [Gmet_1264]

65. Phosphatidylserine decarboxylase (n-C18:0), EC 4.1.1.65
   H+ + Phosphatidylserine (dioctadecanoyl, n-C18:0) => CO2 + Phosphatidylethanolamine (dioctadecanoyl, n-C18:0)  (cytosol)
   Genes: Gmet_1263 or Gmet_1483

66. Acylphosphatase (C18:0)
   H2O + Octadecanoyl-phosphate (n-C18:0) => 2 H+ + Octadecanoate (n-C18:0) + Phosphate  (cytosol)
   Genes: Gmet_2729

67. 2-acyl-glycerophospho-ethanolamine acyltransferase (n-C18:0), EC 2.3.1.40
   2-Acyl-sn-glycero-3-phosphoethanolamine (n-C18:0) + ATP + Octadecanoate (n-C18:0) => AMP + Phosphatidylethanolamine (dioctadecanoyl, n-C18:0) + Diphosphate  (cytosol)
   Genes: Gmet_0086 or Gmet_1613

68. 2-acyl-glycerophospho-glycerol acyltransferase (n-C18:0)
   2-Acyl-sn-glycero-3-phosphoglycerol (n-C18:0) + ATP + Octadecanoate (n-C18:0) => AMP + Phosphatidylglycerol (dioctadecanoyl, n-C18:0) + Diphosphate  (cytosol)
   Genes: Gmet_0086 or Gmet_1613

69. Acyl-(acyl carrier protein):phosphate acyltransferase (C18:1)
   H+ + Cis-octadec-11-enoyl-[acyl-carrier protein] (n-C18:1) + Phosphate => Acyl carrier protein + Octadecanoyl-phosphate (n-C18:1)  (cytosol)
   Genes: plsX [Gmet_1598]

70. Acyl-phosphate:glycerol-3-phosphate acyltransferase (C18:1)
   Glycerol 3-phosphate + Octadecanoyl-phosphate (n-C18:1) => 1-octadec-11-enoyl-sn-glycerol 3-phosphate + H+ + Phosphate  (cytosol)
   Genes: plsY [Gmet_3020]

71. 1-octadec-7-enoyl-sn-glycerol 3-phosphate O-acyltransferase (n-C18:1), EC 2.3.1.51
   1-octadec-11-enoyl-sn-glycerol 3-phosphate + Cis-octadec-11-enoyl-[acyl-carrier protein] (n-C18:1) => Acyl carrier protein + 1,2-dioctadec-11-enoyl-sn-glycerol 3-phosphate  (cytosol)
   Genes: Gmet_0934 or Gmet_0363

72. CDP-diacylglycerol synthetase (n-C18:1), EC 2.7.7.41
   CTP + H+ + 1,2-dioctadec-11-enoyl-sn-glycerol 3-phosphate => CDP-1,2-dioctadec-11-enoylglycerol + Diphosphate  (cytosol)
   Genes: cdsA [Gmet_1255]

73. Phosphatidylglycerol synthase (n-C18:1), EC 2.7.8.5
   CDP-1,2-dioctadec-11-enoylglycerol + Glycerol 3-phosphate => CMP + H+ + Phosphatidylglycerophosphate (dioctadec-11-enoyl, n-C18:1)  (cytosol)
   Genes: pgsA-1 [Gmet_1952] or pgsA-2 [Gmet_0822]

74. Phosphatidylglycerol phosphate phosphatase (n-C18:1), EC 3.1.3.27
   H2O + Phosphatidylglycerophosphate (dioctadec-11-enoyl, n-C18:1) => Phosphatidylglycerol (dioctadec-11-enoyl, n-C18:1) + Phosphate  (cytosol)
   Genes: pgpA [Gmet_0195]

75. Cyclopropane fatty acid synthase (Phosphatidylglycerol, n-C18:0), EC 2.1.1.79
   2 S-Adenosyl-L-methionine + Phosphatidylglycerol (dioctadec-11-enoyl, n-C18:1) => 2 S-Adenosyl-L-homocysteine + Cyclopropane phosphatidylglycerol (dioctadec-11,12-cyclo-anoyl, n-C18:0 cyclo) + 2 H+  (cytosol)
   Genes: Gmet_2187

76. Phosphatidylserine syntase (n-C18:1), EC 2.7.8.8
   CDP-1,2-dioctadec-11-enoylglycerol + L-Serine => CMP + H+ + Phosphatidylserine (dioctadec-11-enoyl, n-C18:1)  (cytosol)
   Genes: pssA [Gmet_1264]

77. Phosphatidylserine decarboxylase (n-C18:1), EC 4.1.1.65
   H+ + Phosphatidylserine (dioctadec-11-enoyl, n-C18:1) => CO2 + Phosphatidylethanolamine (dioctadec-11-enoyl, n-C18:1)  (cytosol)
   Genes: Gmet_1263 or Gmet_1483

78. Cyclopropane fatty acid synthase (Phosphatidylethanolamine, n-C18:0), EC 2.1.1.79
   2 S-Adenosyl-L-methionine + Phosphatidylethanolamine (dioctadec-11-enoyl, n-C18:1) => 2 S-Adenosyl-L-homocysteine + Cyclopropane phosphatidylethanolamine (dioctadec-11,12-cyclo-anoyl, n-C18:0 cyclo) + 2 H+  (cytosol)
   Genes: Gmet_2187

79. Acylphosphatase (C18:1)
   H2O + Octadecanoyl-phosphate (n-C18:1) => 2 H+ + Octadecenoate (n-C18:1) + Phosphate  (cytosol)
   Genes: Gmet_2729

80. 2-acyl-glycerophospho-ethanolamine acyltransferase (n-C18:1)
   2-Acyl-sn-glycero-3-phosphoethanolamine (n-C18:1) + ATP + Octadecenoate (n-C18:1) => AMP + Phosphatidylethanolamine (dioctadec-11-enoyl, n-C18:1) + Diphosphate  (cytosol)
   Genes: Gmet_0086 or Gmet_1613

81. 2-acyl-glycerophospho-glycerol acyltransferase (n-C18:1)
   2-Acyl-sn-glycero-3-phosphoglycerol (n-C18:1) + ATP + Octadecenoate (n-C18:1) => AMP + Phosphatidylglycerol (dioctadec-11-enoyl, n-C18:1) + Diphosphate  (cytosol)
   Genes: Gmet_0086 or Gmet_1613

82. Acetyl-CoA carboxylase, EC 6.4.1.2
   Acetyl-CoA + ATP + Bicarbonate => ADP + H+ + Malonyl CoA + Phosphate  (cytosol)
   Genes: (accA [Gmet_1216] and accD [Gmet_2476]) and accB [Gmet_0983] and accC [Gmet_0984]

83. Alcohol dehydrogenase (glycerol), EC 1.1.1.72, 1.1.1.21
   D-Glyceraldehyde + H+ + NADH <=> Glycerol + NAD+  (cytosol)
   Genes: Gmet_1046

84. Diacylglycerol kinase (n-C12:0)
   1,2-Diacyl-sn-glycerol (didodecanoyl, n-C12:0) + ATP => ADP + H+ + 1,2-didodecanoyl-sn-glycerol 3-phosphate  (cytosol)
   Genes: Gmet_2369 or Gmet_2741

85. Diacylglycerol kinase (n-C14:0)
   1,2-Diacyl-sn-glycerol (ditetradecanoyl, n-C14:0) + ATP => ADP + H+ + 1,2-ditetradecanoyl-sn-glycerol 3-phosphate  (cytosol)
   Genes: Gmet_2369 or Gmet_2741

86. Diacylglycerol kinase (n-C14:1)
   1,2-Diacyl-sn-glycerol (ditetradec-7-enoyl, n-C14:1) + ATP => ADP + H+ + 1,2-ditetradec-7-enoyl-sn-glycerol 3-phosphate  (cytosol)
   Genes: Gmet_2369 or Gmet_2741

87. Diacylglycerol kinase (n-C16:0), EC 2.7.1.107
   1,2-Diacyl-sn-glycerol (dihexadecanoyl, n-C16:0) + ATP => ADP + H+ + 1,2-dihexadecanoyl-sn-glycerol 3-phosphate  (cytosol)
   Genes: Gmet_2369 or Gmet_2741

88. Diacylglycerol kinase (n-C16:1)
   1,2-Diacyl-sn-glycerol (dihexadec-9-enoyl, n-C16:1) + ATP => ADP + H+ + 1,2-dihexadec-9-enoyl-sn-glycerol 3-phosphate  (cytosol)
   Genes: Gmet_2369 or Gmet_2741

89. Diacylglycerol kinase (n-C18:0)
   1,2-Diacyl-sn-glycerol (dioctadecanoyl, n-C18:0) + ATP => ADP + H+ + 1,2-dioctadecanoyl-sn-glycerol 3-phosphate  (cytosol)
   Genes: Gmet_2369 or Gmet_2741

90. Diacylglycerol kinase (n-C18:1)
   1,2-Diacyl-sn-glycerol (dioctadec-11-enoyl, n-C18:1) + ATP => ADP + H+ + 1,2-dioctadec-11-enoyl-sn-glycerol 3-phosphate  (cytosol)
   Genes: Gmet_2369 or Gmet_2741

91. Fatty-acid-CoA thioesterase (tetradecanoate), EC 3.1.2.2
   H2O + Tetradecanoyl-CoA (n-C14:0CoA) => CoA + H+ + Tetradecanoate (n-C14:0)  (cytosol)
   Genes: Gmet_0769

92. Fatty-acid-CoA thioesterase (hexadecanoate), EC 3.1.2.22, 3.1.2.2
   H2O + Palmitoyl-CoA (n-C16:0CoA) => CoA + H+ + Hexadecanoate (n-C16:0)  (cytosol)
   Genes: Gmet_0769

93. Fatty-acid-CoA thioesterase (hexadecenoate)
   H2O + Hexadecenoyl-CoA (n-C16:1CoA) => CoA + H+ + Hexadecenoate (n-C16:1)  (cytosol)
   Genes: Gmet_0769

94. Phosphatidylglycerol phosphate phosphatase (periplasm, n-C14:0), EC 3.1.3.27
   H2O + Phosphatidylglycerophosphate (didodecanoyl, n-C12:0) => Phosphatidylglycerol (didodecanoyl, n-C12:0) + Phosphate  (periplasm)
   Genes: pgpA [Gmet_0195]

95. Cardiolipin synthase (periplasmic, n-C12:0)
   2 Phosphatidylglycerol (didodecanoyl, n-C12:0) <=> Cardiolipin (tetradodecanoyl, n-C12:0) + Glycerol  (periplasm)
   Genes: Gmet_0078 or cls-1 [Gmet_3078] or cls-2 [Gmet_0065]

96. Cardiolipin synthase (periplasmic, n-C14:0)
   2 Phosphatidylglycerol (ditetradecanoyl, n-C14:0) <=> Cardiolipin (tetratetradecanoyl, n-C14:0) + Glycerol  (periplasm)
   Genes: cls-1 [Gmet_3078] or cls-2 [Gmet_0065] or Gmet_0078

97. Cardiolipin synthase (periplasmic, n-C14:1)
   2 Phosphatidylglycerol (ditetradec-7-enoyl, n-C14:1) <=> Cardiolipin (tetratetradec-7-enoyl, n-C14:1) + Glycerol  (periplasm)
   Genes: cls-1 [Gmet_3078] or cls-2 [Gmet_0065] or Gmet_0078

98. Cardiolipin synthase (periplasmic, n-C16:0)
   2 Phosphatidylglycerol (dihexadecanoyl, n-C16:0) <=> Cardiolipin (tetrahexadecanoyl, n-C16:0) + Glycerol  (periplasm)
   Genes: cls-1 [Gmet_3078] or cls-2 [Gmet_0065] or Gmet_0078

99. Cardiolipin synthase (periplasmic, n-C16:1)
   2 Phosphatidylglycerol (dihexadec-9-enoyl, n-C16:1) <=> Cardiolipin (tetrahexadec-9-enoyl, n-C16:1) + Glycerol  (periplasm)
   Genes: cls-1 [Gmet_3078] or cls-2 [Gmet_0065] or Gmet_0078

100. Cardiolipin synthase (periplasmic, n-C18:0)
   2 Phosphatidylglycerol (dioctadecanoyl, n-C18:0) <=> Cardiolipin (tetraoctadecanoyl, n-C18:0) + Glycerol  (periplasm)
   Genes: cls-1 [Gmet_3078] or cls-2 [Gmet_0065] or Gmet_0078

101. Cardiolipin synthase (periplasmic, n-C18:1)
   2 Phosphatidylglycerol (dioctadec-11-enoyl, n-C18:1) <=> Cardiolipin (tetraoctadec-11-enoyl, n-C18:1) + Glycerol  (periplasm)
   Genes: cls-1 [Gmet_3078] or cls-2 [Gmet_0065] or Gmet_0078

102. Phosphatidylglycerol phosphate phosphatase (periplasm, n-C14:0)
   H2O + Phosphatidylglycerophosphate (ditetradecanoyl, n-C14:0) => Phosphatidylglycerol (ditetradecanoyl, n-C14:0) + Phosphate  (periplasm)
   Genes: pgpA [Gmet_0195]

103. Phosphatidylglycerol phosphate phosphatase (periplasm, n-C14:1)
   H2O + Phosphatidylglycerophosphate (ditetradec-7-enoyl, n-C14:1) => Phosphatidylglycerol (ditetradec-7-enoyl, n-C14:1) + Phosphate  (periplasm)
   Genes: pgpA [Gmet_0195]

104. Phosphatidylglycerol phosphate phosphatase (periplasm, n-C16:0), EC 3.1.3.27
   H2O + Phosphatidylglycerophosphate (dihexadecanoyl, n-C16:0) => Phosphatidylglycerol (dihexadecanoyl, n-C16:0) + Phosphate  (periplasm)
   Genes: pgpA [Gmet_0195]

105. Phosphatidylglycerol phosphate phosphatase (periplasm, n-C16:1), EC 3.1.3.27
   H2O + Phosphatidylglycerophosphate (dihexadec-9-enoyl, n-C16:1) => Phosphatidylglycerol (dihexadec-9-enoyl, n-C16:1) + Phosphate  (periplasm)
   Genes: pgpA [Gmet_0195]

106. Phosphatidylglycerol phosphate phosphatase (periplasm, n-C18:0), EC 3.1.3.27
   H2O + Phosphatidylglycerophosphate (dioctadecanoyl, n-C18:0) => Phosphatidylglycerol (dioctadecanoyl, n-C18:0) + Phosphate  (periplasm)
   Genes: pgpA [Gmet_0195]

107. Phosphatidylglycerol phosphate phosphatase (periplasm, n-C18:1), EC 3.1.3.27
   H2O + Phosphatidylglycerophosphate (dioctadec-11-enoyl, n-C18:1) => Phosphatidylglycerol (dioctadec-11-enoyl, n-C18:1) + Phosphate  (periplasm)
   Genes: pgpA [Gmet_0195]

Subsystem: Glycerophospholipid Metabolism